MNXR113067: 15-cis-phytoene:plastoquinone oxidoreductase

Reaction: 15-cis-phytoene + a plastoquinone = 15,9'-di-cis-phytofluene + a plastoquinol
Mass and charge balanced.
EC numbers: 1.3.5.5 (15-cis-phytoene desaturase)

The same reaction in each source database:
- KEGG R09653 (15-cis-phytoene:plastoquinone oxidoreductase): 15-cis-Phytoene + Plastoquinone <=> 15,9'-dicis-Phytofluene + Plastoquinol
